SPSB2: innate immunity interactions
Curated in InnateDB. Organism: Homo sapiens.

SPSB2 physically interacts with CUL5 (physical interaction). anti tag coimmunoprecipitation, kidney cell line, PMID 15601820
SPSB2 physically interacts with RNF7 (physical interaction). anti tag coimmunoprecipitation, kidney cell line, PMID 15601820
SPSB2 physically interacts with TCEB1 (physical interaction). anti tag coimmunoprecipitation, kidney cell line, PMID 15601820; two hybrid, PMID 19159283
TCEB2 physically interacts with SPSB2 (physical interaction). anti tag coimmunoprecipitation, kidney cell line, PMID 15601820